# LGALS9
Organism: Homo sapiens

Complexes listed under this subunit:
1. LGALS9 x3 [PDB; PDB:2eal, PDB:2zhk, PDB:3wlu, PDB:2zhm, PDB:2zhl, PDB:2eak, PDB:3wv6]